Participants:
- 3 x ubiquinol-8 (inside): CHEBI:61682; formula C49H76O4, charge 0; SMILES COc1c(O)c(C)c(C/C=C(\C)CC/C=C(\C)CC/C=C(\C)CC/C=C(\C)CC/C=C(\C)CC/C=C(\C)CC/C=C(\C)CCC=C(C)C)c(O)c1OC
- nitrite (outside): CHEBI:16301; formula NO2, charge -1; SMILES O=N[O-]
- 2 x H(+) [hydron] (outside): CHEBI:15378; formula H, charge 1; SMILES [H+]
- 3 x ubiquinone-8 (inside): CHEBI:61683; formula C49H74O4, charge 0; SMILES COC1=C(OC)C(=O)C(C/C=C(\C)CC/C=C(\C)CC/C=C(\C)CC/C=C(\C)CC/C=C(\C)CC/C=C(\C)CC/C=C(\C)CCC=C(C)C)=C(C)C1=O
- NH4(+) [ammonium] (outside): CHEBI:28938; formula H4N, charge 1; SMILES [NH4+]
- 2 x H2O [water] (outside): CHEBI:15377; formula H2O, charge 0; SMILES O
Reaction SMILES (left to right): COC1=C(O)C(C)=C(C/C=C(\C)CC/C=C(\C)CC/C=C(\C)CC/C=C(\C)CC/C=C(\C)CC/C=C(\C)CC/C=C(\C)CCC=C(C)C)C(O)=C1OC.COC1=C(O)C(C)=C(C/C=C(\C)CC/C=C(\C)CC/C=C(\C)CC/C=C(\C)CC/C=C(\C)CC/C=C(\C)CC/C=C(\C)CCC=C(C)C)C(O)=C1OC.COC1=C(O)C(C)=C(C/C=C(\C)CC/C=C(\C)CC/C=C(\C)CC/C=C(\C)CC/C=C(\C)CC/C=C(\C)CC/C=C(\C)CCC=C(C)C)C(O)=C1OC.O=N[O-].[H+].[H+]>>COC1=C(OC)C(=O)C(C/C=C(\C)CC/C=C(\C)CC/C=C(\C)CC/C=C(\C)CC/C=C(\C)CC/C=C(\C)CC/C=C(\C)CCC=C(C)C)=C(C)C1=O.COC1=C(OC)C(=O)C(C/C=C(\C)CC/C=C(\C)CC/C=C(\C)CC/C=C(\C)CC/C=C(\C)CC/C=C(\C)CC/C=C(\C)CCC=C(C)C)=C(C)C1=O.COC1=C(OC)C(=O)C(C/C=C(\C)CC/C=C(\C)CC/C=C(\C)CC/C=C(\C)CC/C=C(\C)CC/C=C(\C)CC/C=C(\C)CCC=C(C)C)=C(C)C1=O.[H][N+]([H])([H])[H].[H]O[H].[H]O[H]
Status: approved, transport across a membrane, chemically balanced.

Literature: PMID:8534676

These participants make up RHEA:29155: 3 ubiquinol-8(in) + nitrite(out) + 2 H(+)(out) = 3 ubiquinone-8(in) + NH4(+)(out) + 2 H2O(out)
